RHEA:32135: pyruvate synthase

Enzyme classification: EC 1.2.7.1, pyruvate synthase
Equation: 2-oxobutanoate + 2 oxidized [2Fe-2S]-[ferredoxin] + CoA = propanoyl-CoA + 2 reduced [2Fe-2S]-[ferredoxin] + CO2 + H(+)
Left side:
- 2-oxobutanoate: CHEBI:16763; formula C4H5O3, charge -1; SMILES CCC(=O)C(=O)[O-]
- CoA [coenzyme A(4−)]: CHEBI:57287; formula C21H32N7O16P3S, charge -4; SMILES CC(C)(COP(=O)([O-])OP(=O)([O-])OC[C@H]1O[C@@H](n2cnc3c(N)ncnc32)[C@H](O)[C@@H]1OP(=O)([O-])[O-])[C@@H](O)C(=O)NCCC(=O)NCCS
- 2 x oxidized [2Fe-2S]-[ferredoxin]: GENERIC:10000; reactive part [2Fe-2S](2+) (CHEBI:33737)
Right side:
- propanoyl-CoA [propionyl-CoA(4−)]: CHEBI:57392; formula C24H36N7O17P3S, charge -4; SMILES CCC(=O)SCCNC(=O)CCNC(=O)[C@H](O)C(C)(C)COP(=O)([O-])OP(=O)([O-])OC[C@H]1O[C@@H](n2cnc3c(N)ncnc32)[C@H](O)[C@@H]1OP(=O)([O-])[O-]
- CO2 [carbon dioxide]: CHEBI:16526; formula CO2, charge 0; SMILES O=C=O
- H(+) [hydron]: CHEBI:15378; formula H, charge 1; SMILES [H+]
- 2 x reduced [2Fe-2S]-[ferredoxin]: GENERIC:10001; reactive part [2Fe-2S](1+) (CHEBI:33738)
Reaction SMILES (left to right): CCC(=O)C(=O)[O-].S1[Fe+]S[Fe+]1.S1[Fe+]S[Fe+]1.CC(C)(COP(=O)([O-])OP(=O)([O-])OC[C@H]1O[C@@H](N2C=NC3=C2N=CN=C3N)[C@H](O)[C@@H]1OP(=O)([O-])[O-])[C@@H](O)C(=O)NCCC(=O)NCCS>>CCC(=O)SCCNC(=O)CCNC(=O)[C@H](O)C(C)(C)COP(=O)([O-])OP(=O)([O-])OC[C@H]1O[C@@H](N2C=NC3=C2N=CN=C3N)[C@H](O)[C@@H]1OP(=O)([O-])[O-].S1[Fe]S[Fe+]1.S1[Fe]S[Fe+]1.O=C=O.[H+]
Status: approved, chemically balanced.
Gene Ontology function: GO:0018491 obsolete 2-oxobutyrate synthase activity
Cross-references: MetaCyc 2-OXOBUTYRATE-SYNTHASE-RXN; KEGG R01199
Specific form of: a 2-oxocarboxylate + 2 oxidized [2Fe-2S]-[ferredoxin] + CoA = an acyl-CoA + 2 reduced [2Fe-2S]-[ferredoxin] + CO2 + H(+) (RHEA:42316)

Literature: PMID:10607667, PMID:4628267
